Organism: Pseudomonas aeruginosa PAO1
Location: Cytoplasmic Membrane
General function: transport, transmembrane transport
Specific function: transporter activity

Gene Ontology
Component: integral component of membrane; membrane
Function: transporter activity
Process: transport; transmembrane transport

Protein: probable major facilitator superfamily (MFS) transporter probable MFS transporter (PA2006)